MNXR114473: (S)-nicotine:cytochrome c oxidoreductase (N-methylmimosine-forming)

Reaction: 2 H(+) + 2 Ferrocytochrome c + N-methylmyosmine = (S)-nicotine + 2 Ferricytochrome c
Mass and charge balanced.
Compounds:
- H(+) (MNXM1; mnx:PROTON), H, charge 1, SMILES [H+]
- Ferrocytochrome c (MNXM731957; keggC:C00126), C42H44FeN8O8S2*4, charge 0, SMILES [*]NC(=O)[C@H](CSC(C)C1=C(C)/C2=C/C3=C(C(C)SC[C@H](NC([*])=O)C(=O)N[*])C(C)=C4/C=C5\N=C(/C=C6C(/CCC(=O)O)=C(C)/C(=C/C1=N2)N/6[Fe]N43)C(CCC(=O)O)=C5C)NC([*])=O
- N-methylmyosmine (MNXM97579; chebi:193521), C10H13N2, charge 1, SMILES C[NH+]1CCC=C1C1=CN=CC=C1
- (S)-nicotine (MNXM727560; chebi:59806), C10H15N2, charge 1, SMILES C[NH+]1CCC[C@H]1C1=CN=CC=C1
- Ferricytochrome c (MNXM731952; keggC:C00125), C42H44FeN8O8S2*4, charge 1, SMILES [*]NC(=O)[C@H](CSC(C)C1=C(C)/C2=C/C3=C(C(C)SC[C@H](NC([*])=O)C(=O)N[*])C(C)=C4/C=C5\N=C(/C=C6C(/CCC(=O)O)=C(C)/C(=C/C1=N2)N/6[Fe+]N43)C(CCC(=O)O)=C5C)NC([*])=O
EC numbers: 1.4.2.2 (nicotine dehydrogenase)

The same reaction in each source database:
- KEGG R11175 ((S)-nicotine:cytochrome c oxidoreductase (N-methylmimosine-forming)): Nicotine + 2 Ferricytochrome c <=> N-Methylmyosmine + 2 Ferrocytochrome c + 2 H+
